MNXR206919: reaction in the MetaNetX namespace

Reaction: Sm (D18:1/23:0), Sphingomyelin [side 1] + H(+) [side 2] + ADP [side 2] + phosphate [side 2] = Sm (D18:1/23:0), Sphingomyelin [side 2] + ATP [side 2] + H2O [side 2]
Mass and charge balanced. Transport between compartments.
Compounds:
- Sm (D18:1/23:0), Sphingomyelin (MNXM1560758; vmhM:sphmyln18123_hs), C46H94N2O6P, charge 1, SMILES CCCCCCCCCCCCCC=CC(O)C(COP(=O)(O)OCC[N+](C)(C)C)N=C(O)CCCCCCCCCCCCCCCCCCCCCC
- H(+) (MNXM1; mnx:PROTON), H, charge 1, SMILES [H+]
- ADP (MNXM40333; chebi:456216), C10H12N5O10P2, charge -3, SMILES NC1=NC=NC2=C1N=CN2[C@@H]1O[C@H](COP(=O)([O-])OP(=O)([O-])[O-])[C@@H](O)[C@H]1O
- phosphate (MNXM9; chebi:43474), HO4P, charge -2, SMILES [H]OP(=O)([O-])[O-]
- ATP (MNXM3; chebi:30616), C10H12N5O13P3, charge -4, SMILES NC1=NC=NC2=C1N=CN2[C@@H]1O[C@H](COP(=O)([O-])OP(=O)([O-])OP(=O)([O-])[O-])[C@@H](O)[C@H]1O
- H2O (WATER; mnx:WATER), H2O, charge 0, SMILES [H]O[H]

The same reaction in each source database:
- VMH SPHMYLN18123_hs_ATPt: Water [cytosol] + ATP [cytosol] + Sm (D18:1/23:0), Sphingomyelin [cytosol] => h [cytosol] + ADP [cytosol] + hydrogenphosphate [cytosol] + Sm (D18:1/23:0), Sphingomyelin [extracellular]
